Pathway figure: A2AR effects in microglia, astrocytes, and synapses under physiological conditions
Paper: Caffeine for Prevention of Alzheimer’s Disease: Is the A2A Adenosine Receptor Its Target?. Stefania Merighi, et al. Biomolecules. 2023 Jun;13(6). PMC10296091, F1
Possible Homo sapiens genes, matched automatically to the figure's text: ADO, AR, BDNF

Caption: Schematic representation of A2AR effects in microglia, astrocytes, and synapses under physiological conditions. In astrocytes, it regulates the release and uptake of glutamate, and calcium efflux, while in microglia it increases pro-inflammatory cytokine secretion and proliferation. In the post-synaptic neurons, the A2AR increases synaptic plasticity and LTP through the modulation of glutamate NMDA and AMPA receptors and triggers the BDNF signaling pathway thus increasing neuronal survival. The short arrows with different directions indicate ↑(increase), ↓(decrease). Dashed line indicate a signal with minor strenght versus the solid line
